Mevinphos
Homo sapiens, Comparative Toxicogenomics Database, MeSH D008799

Mevinphos results in decreased activity of protein:
- ACHE (PMID 21251949)

Mevinphos metabolite affects the activity of protein:
- TP53 (PMID 35435491)

Interactions in context:
- asoxime chloride inhibits the reaction [Mevinphos results in decreased activity of ACHE protein] (PMID 8783813)
- HLo 7 inhibits the reaction [Mevinphos results in decreased activity of ACHE protein] (PMID 8783813)
- [Mevinphos co-treated with Dichlorvos] results in decreased activity of ACHE protein (PMID 4859365)
- Obidoxime Chloride inhibits the reaction [Mevinphos results in decreased activity of ACHE protein] (PMID 8783813)
- pralidoxime inhibits the reaction [Mevinphos results in decreased activity of ACHE protein] (PMID 8783813)
